Caption: Proposed functional alterations in X-linked dystonia parkinsonism over the disease course due to progressive striatal neurodegeneration. In the physiological state, neurons of the striosomes (S) send inhibitory GABAergic projections to dopamine-containing neurons of the SNc. The SNc innervates D1 and D2 receptor containing matrix (M) neurons and thus differentially modulates the balance between the direct and indirect pathway. Predominant degeneration of the striosomes results in a postulated SNc disinhibition in the early phase of XDP. Dopaminergic dysregulation shifts the balance between both pathways towards the direct pathway which results in impaired surround inhibition and facilitates dystonia. The degeneration of matrix neurons in later disease stages leads to MSA-like parkinsonism due to reduced postsynaptic dopamine receptor density. S striosomes, M matrix, SNc substantia nigra pars compacta, D1 dopamine D1 receptor, D2 dopamine D2 receptor, GABA gamma aminobutyric acid, MSA multiple system atrophy
Paper: Contemporary functional neuroanatomy and pathophysiology of dystonia. Norbert Brüggemann. J Neural Transm (Vienna). 2021;128(4):499-508. PMC8099808, F1
Pathway figure: Contemporary functional neuroanatomy and pathophysiology of dystonia
